Reaction: H2O + Bradykinin <-> Ser-Pro-Phe-Arg + Arg-Pro-Pro-Gly-Phe (SABIO-RK)
MetaNetX Reaction: MNXR172343

Also curated for: Mus musculus EC 3.4.24.18 meprin A (PMID 1883833).